Organism: Homo sapiens

Receptors in cell-cell communication lists:
1. ITGAV (Integrin alpha-V): listed by CellTalkDB, ConnectomeDB2025, EMBRACE (via LIANA), HPMR (via LIANA), LIANA consensus, LRdb, NicheNet v1, NicheNet v2, OmniPath ligrecextra, Ramilowski 2015, Raredon 2019, connectomeDB2020, iTALK; plasma membrane ligand; literature supported; stimulation; ADAM; PMID 11162558, 15361064
2. ITGB5 (Integrin beta-5): listed by CellTalkDB, ConnectomeDB2025, EMBRACE (via LIANA), HPMR (via LIANA), LIANA consensus, LRdb, NicheNet v1, NicheNet v2, OmniPath ligrecextra, Ramilowski 2015, Raredon 2019, connectomeDB2020, iTALK; plasma membrane ligand; literature supported; stimulation; ADAM; PMID 11162558
3. ITGA6 (Integrin alpha-6): listed by CellTalkDB, ConnectomeDB2025, EMBRACE (via LIANA), LIANA consensus, LRdb, NicheNet v1, NicheNet v2, OmniPath ligrecextra, Ramilowski 2015, Raredon 2019, connectomeDB2020, iTALK; plasma membrane ligand; literature supported; stimulation; ADAM; PMID 10825303, 15361064
4. ITGB1 (Integrin beta-1): listed by CellTalkDB, ConnectomeDB2025, EMBRACE (via LIANA), LIANA consensus, LRdb, NicheNet v1, NicheNet v2, OmniPath ligrecextra, Ramilowski 2015, Raredon 2019, connectomeDB2020, iTALK; plasma membrane ligand; literature supported; stimulation; ADAM; PMID 10825303, 15361064
5. ITGA3 (Integrin alpha-3): listed by CellTalkDB, ConnectomeDB2025, EMBRACE (via LIANA), LIANA consensus, LRdb, NicheNet v1, OmniPath ligrecextra, Ramilowski 2015, connectomeDB2020, iTALK; plasma membrane ligand; literature supported; predicted; PMID 15361064
6. CDH1 (Cadherin-1): listed by NicheNet v1; predicted
7. ITGA1 (Integrin alpha-1): listed by ConnectomeDB2025; PMID 15361064
8. ITGA1+ITGB1: listed by ICELLNET v2; ECM interaction; PMID 15361064
9. ITGA3+ITGB1: listed by ICELLNET v2; ECM interaction; PMID 15361064
10. ITGA6+ITGB1: listed by ICELLNET v2; ECM interaction; PMID 15361064
11. ITGAV+ITGB1: listed by ICELLNET v2; ECM interaction; PMID 15361064
12. ITGAV+ITGB5: listed by ICELLNET v2; ECM interaction; PMID 11162558

Ligand: ADAM9
Protein name: Disintegrin and metalloproteinase domain-containing protein 9